Pathway figure: Schematic representation of the role of the primary cilium in Glis signaling
Paper: Gli-similar (Glis) Krüppel-like zinc finger proteins: insights into their physiological functions and critical roles in neonatal diabetes and cystic renal disease. Hong Soon Kang, et al. Histol Histopathol. ;25(11):1481-1496. PMC2996882, F4

Caption: Schematic representation of the role of the primary cilium in Glis signaling. The localization of Glis proteins to the primary cilium suggests that these proteins are part of a primary cilium-associated signaling pathway. A hypothetical upstream signal (e.g., peptide, mechano-, osmo, or chemosensor)(triangle) through plasma membrane-associated receptors (e.g., G-protein coupled receptors) may regulate the primary cilium localization and activity of Glis. Intraflagellar transport (IFT) proteins may direct anterograde and retrograde movement of Glis proteins within the primary cilium. Upon activation, Glis proteins may undergo post-translational modifications or proteolytic processing resulting in modified Glis proteins that function as transcriptional activators (GlisA) or repressors (GlisR). After their translocation to the nucleus, Glis proteins regulate the transcription of target genes through interactions with co-activators (CoA) or co-repressors (CoR). Glis-BS, Glis-binding site.
